A KEGG ortholog group

[Functional classification]
* KEGG Orthology (KO) > Brite Hierarchies > Protein families: signaling and cellular processes > Transporters
* KEGG Orthology (KO) > Brite Hierarchies > Protein families: signaling and cellular processes > Secretion system
* Transporters > Other transporters > Pores ion channels
* Secretion system > Type V secretion system > Autotransporter-1 (AT-1) family

Name of this ortholog: autotransporter family porin
KEGG ortholog K07279
Symbol: yfaL

[Genes in model organisms]
* Escherichia coli K-12 MG1655: yfaL

[Cross-references]
* COG: COG3468
* TC: 1.B.12

[References]
* Ko HJ et al. Functional cell surface display and controlled secretion of diverse Agarolytic enzymes by Escherichia coli with a novel ligation-independent cloning vector based on the autotransporter YfaL. Appl Environ Microbiol 78:3051-8 (2012) doi:10.1128/AEM.07004-11
